Organism: Pseudomonas syringae pv. syringae (strain B728a)

Sub-pathway: glycine from L-serine
Step 1 of 1: Serine hydroxymethyltransferase 1, gene glyA1 (Psyr_4270), UniProt Q4ZNH2, EC 2.1.2.1
  (6R)-5,10-methylene-5,6,7,8-tetrahydrofolate + glycine + H2O = (6S)-5,6,7,8-tetrahydrofolate + L-serine [RHEA:15481]
  Cofactors: pyridoxal 5'-phosphate
  Location: Cytoplasm
  Function: Catalyzes the reversible interconversion of serine and glycine with tetrahydrofolate (THF) serving as the one-carbon carrier. This reaction serves as the major source of one-carbon groups required for the biosynthesis of purines, thymidylate, methionine, and other important biomolecules. Also exhibits THF-independent aldolase activity toward beta-hydroxyamino acids, producing glycine and aldehydes, via a retro-aldol mechanism.
  Evidence for the pathway: by sequence model
Step 1 of 1: Serine hydroxymethyltransferase 2, gene glyA2 (Psyr_4712), UniProt Q4ZM83, EC 2.1.2.1
  (6R)-5,10-methylene-5,6,7,8-tetrahydrofolate + glycine + H2O = (6S)-5,6,7,8-tetrahydrofolate + L-serine [RHEA:15481]
  Cofactors: pyridoxal 5'-phosphate
  Location: Cytoplasm
  Function: Catalyzes the reversible interconversion of serine and glycine with tetrahydrofolate (THF) serving as the one-carbon carrier. This reaction serves as the major source of one-carbon groups required for the biosynthesis of purines, thymidylate, methionine, and other important biomolecules. Also exhibits THF-independent aldolase activity toward beta-hydroxyamino acids, producing glycine and aldehydes, via a retro-aldol mechanism.
  Evidence for the pathway: by sequence model

Pathway: glycine biosynthesis (amino-acid biosynthesis) in Pseudomonas syringae pv. syringae (strain B728a).
